Relations of Homo sapiens OR1M1 in Comparative Toxicogenomics Database, through Pathway Commons

OR1M1 is affected by (+)-catechin [PMID 24763279]; Arsenic [PMID 25304211]; atrazine [PMID 22378314]; benzo[a]pyrene [PMID 27901495]; bisphenol A [PMID 33376534]; valproic acid [PMID 29154799].